A human network variation map (an asterisk marks a variant)

Members:
- TNF-JNK signaling pathway (N00446): TNF -> TNFRSF1A -> (RIPK1+TRADD+TRAF2/5) -> (TAK1+TAB1/2) -> MKK4/7 -> JNK -> AP1
- Salmonella AvrA to TNF-JNK signaling pathway (N01125): AvrA -| MAP2K7
- HIV Vpr/Tat to TNF-JNK signaling pathway (N00447): (Vpr,Tat) -> JNK -> AP1
- Escherichia NleD to TNF-JNK signaling pathway (N00930): NleD -| JNK
- HTLV-1 Tax to TNF-JNK signaling pathway (N00503): TAX -> (MAPK8,MAPK9,MAPK10) -> JUN => MMP7
- TNF-p38 signaling pathway (N00444): TNF -> TNFRSF1A -> (RIPK1+TRADD+TRAF2/5) -> (TAK1+TAB1/2) -> MKK3/6 -> MAPK14 -> MSK1/2 -> CREB
- HIV Tat/Nef to TNF-p38 signaling pathway (N00445): (Tat,Nef) -> MAPK14
- Escherichia NleD to TNF-p38 signaling pathway (N00931): NleD -| MAPK14
- TNF-NFKB signaling pathway (N00151): TNF -> TNFRSF1A -> (RIPK1+TRADD+TRAF2/5) -> (TAB1/2/3+TAK1) -> IKK -> NFKBIA -> NFKB
- HIV gp120 to TNF-NFKB signaling pathway (N00441): Env -> TNFRSF1A -> (RIPK1+TRADD+TRAF2/5) -> (TAB1/2/3+TAK1) -> IKK -> NFKBIA -> NFKB
- Salmonella SseK3 to TNF-NFKB signaling pathway (N01114): SseK3 -| TNFRSF1A
- HIV Nef to TNF-NFKB signaling pathway (N00442): Nef -> (RIPK1+TRADD+TRAF2/5) -> (TAB1/2/3+TAK1) -> IKK -> NFKBIA -> NFKB
- Salmonella SseK1 to TNF-NFKB signaling pathway (N01113): SseK1 -| (RIPK1+TRADD+TRAF2/5)
- KSHV K15 to TNF-NFKB signaling pathway (N00173): K15 -> TRAF2 -> TAK1 -> IKK -> NFKBIA -> NFKB
- EBV LMP1 to NFKB signaling pathway (N00265): LMP1 -> (TRADD+TRAF6) -> (TAB1/2+TAK1) -> IKK -> NFKBIA -> NFKB
- HCV NS5A to TNF-NFKB signaling pathway (N00525): NS5A -| (TRADD+TRAF2)
- Escherichia NleB to TNF-NFKB signaling pathway (N00928): NleB -| GAPDH -> (RIPK1+TRAF2)
- Shigella OspI to TNF-NFKB signaling pathway (N00944): OspI -| UBC13 -> TRAF2
- Shigella IpaH1.4/2.5 to TNF-NFKB signaling pathway (N00945): IpaH1.4/2.5 -| RFN31 -> RIPK1 -> (TAB1/2/3+TAK1) -> IKK -> NFKBIA -> NFKB
- Escherichia/Shigella NleE/OspZ to TNF-NFKB signaling pathway (N00927): NleE -| (TAB2/3)
- KSHV vFLIP to TNF-NFKB signaling pathway (N00174): vFLIP -> TRAF2 -> IKK -> NFKBIA -> NFKB
- KSHV vFLIP to NFKB signaling pathway (N00171): vFLIP -> IKK -> NFKBIA -> NFKB
- HTLV-1 Tax to NFKB signaling pathway (N00504): TAX -> IKK -> NFKBIA -> NFKB
- HCMV UL26 to NFKB signaling pathway (N00397): UL26 -| IKK
- Shigella OspG to TNF-NFKB signaling pathway (N00942): OspG -| (UBE2D2+(RBX1+CUL1+SKP1)+FBXW1/11) -> NFKBIA
- Salmonella GogB to TNF-NFKB signaling pathway (N01117): GogB -| SKP1 -> NFKBIA
- Salmonella SseL to TNF-NFKB signaling pathway (N01116): SseL -| NFKBIA
- Salmonella AvrA to TNF-NFKB signaling pathway (N01123): AvrA -| NFKBIA
- Salmonella SpvD to TNF-NFKB signaling pathway (N01118): SpvD -| XPO2 -> (KPNA1+KPNA3) -> NFKB
- HCMV IE2-86 to TNF-NFKB signaling pathway (N00398): IE2-86 -| NFKB
- HCMV IE1-72 to transcription (N00389): IE1-72 => NFKB
- HCV core to TNF-NFKB signaling pathway (N00269): Core -> NFKB
- HIV Vpr/Nef/Tat to TNF-NFKB signaling pathway (N00443): (Vpr,Nef,Tat) -> NFKB
- Escherichia NleH1 to TNF-NFKB signaling pathway (N00932): NleH1 -| RPS3 -> NFKB
- Salmonella SseL to TNF-NFKB signaling pathway (N01115): SseL -| RPS3 -> NFKB
- Escherichia NleC to TNF-NFKB signaling pathway (N00929): NleC -| RELA
- Shigella IpaH4.5 to TNF-NFKB signaling pathway (N00943): IpaH4.5 -| RELA
- Salmonella PipA/GogA/GtgA to TNF-NFKB signaling pathway (N01122): PipA -| RELA
- TNF-IRF1 signaling pathway (N00374): TNF -> TNFRSF1B -> IRF1 => IFNB1
- HPV E7 to TNF-IRF1 signaling pathway (N00375): (E7+HDAC+CHD4) -| IRF1
- CD40-NFKB signaling pathway (N00505): CD40LG -> CD40 -> (TRAF2+TRAF3) -> NIK -> IKKA -> (NFKB2+RELB)
- HTLV-1 Tax to CD40-NFKB signaling pathway (N00506): TAX == IKBKG -> IKKA -> (NFKB2+RELB)
- LIGHT-HVEM-NFKB signaling pathway (N00559): TNFSF14 -> TNFRSF14 -> TRAF2/5 -> IKK -> NFKBIA -> NFKB
- HSV gD to HVEM-NFKB signaling pathway (N00560): GD -> TNFRSF14 -> TRAF2/5 -> IKK -> NFKBIA -> NFKB => (BIRC2,BIRC3,NFKB1,RELA,CCL2)

The map described above: TNF signaling (viruses and bacteria)
KEGG network variation map nt06123, Homo sapiens
Category: Viral and bacterial infections
